Nbn (MGI:MGI:1351625)
Organism: Mus musculus
Type: Gene Ontology causal activity model

Annotated activities:
- Nbn has damaged DNA binding [direct assay: PMID 11934988]
- Nbn acts causally upstream of or within neuromuscular process controlling balance [mutant phenotype: PMID 15821748]
- Nbn acts causally upstream of or within cell population proliferation (occurs in cerebellum; acts on population of neuroblast (sensu Vertebrata)) [mutant phenotype: PMID 15821748]
- Nbn acts causally upstream of or within mitotic G2 DNA damage checkpoint signaling (occurs in fibroblast) [mutant phenotype: PMID 18614044]
- Nbn acts causally upstream of or within intrinsic apoptotic signaling pathway (occurs in thymocyte) [mutant phenotype: PMID 18614044]
- Nbn acts causally upstream of or within cell population proliferation (occurs in cerebellum external granule cell layer; acts on population of neuroblast (sensu Vertebrata)) [mutant phenotype: PMID 15821748]
- Nbn acts causally upstream of or within cell population proliferation (occurs in brain; acts on population of neuroblast (sensu Vertebrata)) [mutant phenotype: PMID 15821748]
- Nbn acts causally upstream of or within DNA damage checkpoint signaling [sequence orthology: PMID 12529385]
Other statements:
- Nbn (located in nucleus) [direct assay: PMID 11555636]
- Nbn (located in replication fork) [direct assay: PMID 11934988]
- Nbn (part of Mre11 complex) [sequence orthology: GO_REF:0000008]